Reaction class: N1a-N1b:*-C5a:N1a-N1a
KEGG reaction class RC03504 (atom-type changes at the reaction centre, the different atoms and the matched atoms)

Substrate-product pairs
- Hydrazine / Acetylhydrazine

Reactions
- Acetyl-CoA + Hydrazine <=> CoA + Acetylhydrazine (R11902)
- Acetylhydrazine + H2O <=> Hydrazine + Acetate (R11903)

Pathways
- Drug metabolism - other enzymes (rn00983)

Orthologs
- arylamine N-acetyltransferase [EC:2.3.1.5] (K00622)
